Organism: Stutzerimonas stutzeri (strain A1501) (Pseudomonas stutzeri)

Member: Ureidoglycolate lyase, gene allA (PST_3096), UniProt A4VP33, EC 4.3.2.3
  (S)-ureidoglycolate = urea + glyoxylate [RHEA:11304]
  Cofactors: Ni(2+)
  Evidence for the pathway: by sequence model

Sub-pathway: (S)-ureidoglycolate from allantoate (aminidohydrolase route)
Step 1 of 1: Probable allantoicase, gene alc (PST_3095), UniProt A4VP32, EC 3.5.3.4
  allantoate + H2O = (S)-ureidoglycolate + urea [RHEA:11016]
  Evidence for the pathway: by sequence model

Pathway: (S)-allantoin degradation (nitrogen metabolism) in Stutzerimonas stutzeri (strain A1501) (Pseudomonas stutzeri).
